RHEA:83303: N-glycoloylneuraminate 9-phosphate + H2O = N-glycoloylneuraminate + phosphate

Left side:
- N-glycoloylneuraminate 9-phosphate [N-glycoloylneuraminate 9-phosphate(3−)]: CHEBI:232623; formula C11H17NO13P, charge -3; SMILES O=C(CO)N[C@H]1[C@H]([C@H](O)[C@H](O)COP(=O)([O-])[O-])OC(O)(C(=O)[O-])C[C@@H]1O
- H2O [water]: CHEBI:15377; formula H2O, charge 0; SMILES O
Right side:
- N-glycoloylneuraminate: CHEBI:29025; formula C11H18NO10, charge -1; SMILES O=C(CO)N[C@H]1[C@H]([C@H](O)[C@H](O)CO)OC(O)(C(=O)[O-])C[C@@H]1O
- phosphate [hydrogenphosphate]: CHEBI:43474; formula HO4P, charge -2; SMILES O=P([O-])([O-])O
Reaction SMILES (left to right): [H][C@@]1([C@H](O)[C@H](O)COP(=O)([O-])[O-])OC(O)(C(=O)[O-])C[C@H](O)[C@H]1NC(=O)CO.[H]O[H]>>[H][C@@]1([C@H](O)[C@H](O)CO)OC(O)(C(=O)[O-])C[C@H](O)[C@H]1NC(=O)CO.O=P([O-])([O-])O
Status: approved, chemically balanced.
Gene Ontology function: GO:0050124 N-acylneuraminate-9-phosphatase activity
Specific form of: an N-acylneuraminate 9-phosphate + H2O = an N-acylneuraminate + phosphate (RHEA:13057)

Enzymes curated in Swiss-Prot (3 proteins, 3 organisms):
- Homo sapiens (Human): NANP, N-acylneuraminate-9-phosphatase (Q8TBE9; physiological direction left-to-right; experimental; PMID:14235556)
- Mus musculus (Mouse): Nanp, N-acylneuraminate-9-phosphatase (Q9CPT3; physiological direction left-to-right; by similarity)
- Rattus norvegicus (Rat): Nanp, N-acylneuraminate-9-phosphatase (Q5M969; physiological direction left-to-right; by similarity)

Literature: PMID:14235556
